A KEGG reference pathway (all organisms)

[Reaction sequence 1]
(1) trans,trans-Farnesyl diphosphate => (2E,6E)-Farnesol. Reaction R08144: trans,trans-Farnesyl diphosphate + 2 H2O <=> (2E,6E)-Farnesol + 2 Orthophosphate [EC 3.1.3.-]. Catalysed by farnesyl diphosphate phosphatase (FPPP, K21013).
(2) (2E,6E)-Farnesol => 2-trans,6-trans-Farnesal. Reaction R03264: (2E,6E)-Farnesol + NADP+ <=> 2-trans,6-trans-Farnesal + NADPH + H+ [EC 1.1.1.216]. Catalysed by NADP+-dependent farnesol dehydrogenase (FOHSDR, K15890).
(3) 2-trans,6-trans-Farnesal => Farnesoic acid. Reaction R08146: 2-trans,6-trans-Farnesal + NAD+ + H2O <=> Farnesoic acid + NADH + H+ [EC 1.2.1.3]. Catalysed by aldehyde dehydrogenase (NAD+) (ALDH, K00128). Genes: human ALDH2, ALDH1B1, ALDH3A2; budding yeast ALD5, HFD1, ALD3, ALD2, ALD4, ALD6; Arabidopsis ALDH2B7, ALDH3H1, ALDH2B4, ALDH22A1, ALDH3I1, ALDH3F1.
(4) Farnesoic acid => Methyl farnesoate. Reaction R08147: Farnesoic acid + S-Adenosyl-L-methionine <=> Methyl farnesoate + S-Adenosyl-L-homocysteine [EC 2.1.1.325]. Catalysed by juvenile hormone-III synthase (JHAMT, K10718); farsoic acid methyltransferase (FAMET, K15824).
(5) Methyl farnesoate => Juvenile hormone III. Reaction R08148: Methyl farnesoate + [Reduced NADPH---hemoprotein reductase] + Oxygen <=> Juvenile hormone III + [Oxidized NADPH---hemoprotein reductase] + H2O [EC 1.14.14.127]. Catalysed by methyl farnesoate epoxidase / farnesoate epoxidase (CYP15A1_C1, K14937).
(6) From the product of step 3: Farnesoic acid => Juvenile hormone III acid. Reaction R10925: Farnesoic acid + [Reduced NADPH---hemoprotein reductase] + Oxygen <=> Juvenile hormone III acid + [Oxidized NADPH---hemoprotein reductase] + H2O [EC 1.14.14.128, 1.14.13.203]. Catalysed by methyl farnesoate epoxidase / farnesoate epoxidase (CYP15A1_C1, K14937).
(7) Juvenile hormone III acid => Juvenile hormone III. Reaction R08151: Juvenile hormone III acid + S-Adenosyl-L-methionine <=> Juvenile hormone III + S-Adenosyl-L-homocysteine [EC 2.1.1.325]. Catalysed by juvenile hormone-III synthase (JHAMT, K10718).

[Reaction sequence 2]
(1) Reaction R08133: 2,22,25-Trideoxyecdysone <=> 2,22-Dideoxyecdysone [EC 1.14.-.-]. Catalysed by ecdysteroid 25-hydroxylase (PHM, CYP306A1, K10720).
(2) 2,22-Dideoxyecdysone => 2-Deoxyecdysone. Reaction R08134: 2,22-Dideoxyecdysone + Oxygen + 2 Reduced adrenal ferredoxin + 2 H+ <=> 2-Deoxyecdysone + 2 Oxidized adrenal ferredoxin + H2O [EC 1.14.15.44, 1.14.-.-]. Catalysed by 3-dehydro-2,22-dideoxyecdysone 22-hydroxylase (DIB, CYP302A1, K10721).
(3) Reaction R08135: 2-Deoxyecdysone <=> Ecdysone [EC 1.14.-.-]. Catalysed by ecdysteroid 2-hydroxylase (SAD, CYP315A1, K10722).
(4) Ecdysone => 20-Hydroxyecdysone. Reaction R02374: Ecdysone + Reduced acceptor + Oxygen <=> 20-Hydroxyecdysone + Acceptor + H2O [EC 1.14.99.22]. Catalysed by ecdysone 20-monooxygenase (SHD, CYP314A1, K10723).

[Further reactions]
- (2E,6E)-Farnesol => 2-trans,6-trans-Farnesal. Reaction R11381: (2E,6E)-Farnesol + Oxygen <=> 2-trans,6-trans-Farnesal + Hydrogen peroxide [EC 1.1.3.-].
- Juvenile hormone III => Juvenile hormone III acid. Reaction R08149: Juvenile hormone III + H2O <=> Juvenile hormone III acid + Methanol [EC 3.1.1.59]. Catalysed by juvenile-hormone esterase (JHE, K01063).
- Juvenile hormone III acid => (10S)-Juvenile hormone III acid diol. Reaction R08152: Juvenile hormone III acid + H2O <=> (10S)-Juvenile hormone III acid diol. Catalysed by juvenile hormone epoxide hydrolase (JHEH, K10719).
- Juvenile hormone III => (10S)-Juvenile hormone III diol. Reaction R08153: Juvenile hormone III + H2O <=> (10S)-Juvenile hormone III diol. Catalysed by juvenile hormone epoxide hydrolase (JHEH, K10719).
- (10S)-Juvenile hormone III diol => (10S)-Juvenile hormone III acid diol. Reaction R08150: (10S)-Juvenile hormone III diol + H2O <=> (10S)-Juvenile hormone III acid diol + Methanol [EC 3.1.1.59]. Catalysed by juvenile-hormone esterase (JHE, K01063).
- (10S)-Juvenile hormone III diol => (10S)-Juvenile hormone III diol phosphate. Reaction R08154: (10S)-Juvenile hormone III diol + ATP <=> (10S)-Juvenile hormone III diol phosphate + ADP. Catalysed by juvenile hormone diol kinase (JHDK, K15825).
- Reaction R08155: Juvenile hormone III <=> 12-trans-Hydroxy juvenile hormone III. Catalysed by sesquiterpenoid omega-hydroxylase (CYP4C7, K15826).
- Ecdysone => 3-Dehydroecdysone. Reaction R02373: Ecdysone + Oxygen <=> 3-Dehydroecdysone + Hydrogen peroxide [EC 1.1.3.16]. Catalysed by ecdysone oxidase (EO, K10724).
- 3-Dehydroecdysone => 3-Epiecdysone. Reaction R08140: 3-Dehydroecdysone + NADH + H+ <=> 3-Epiecdysone + NAD+ [EC 1.1.1.-].
- 3-Dehydroecdysone => Ecdysone. Reaction R08141: 3-Dehydroecdysone + NADH + H+ <=> Ecdysone + NAD+ [EC 1.1.1.-].
- Reaction R08142: Ecdysone <=> 26-Hydroxyecdysone [EC 1.-.-.-].
- Reaction R08143: 20-Hydroxyecdysone <=> 20,26-Dihydroxyecdysone [EC 1.14.-.-]. Catalysed by 26-hydroxylase (CYP18A1, K14985).
- Reaction R08145: Farnesol <=> Farnesal.
- Cholesterol => 7-Dehydrocholesterol. Reaction R11007: Cholesterol + Oxygen + NADH + H+ <=> 7-Dehydrocholesterol + NAD+ + 2 H2O [EC 1.14.19.21]. Catalysed by cholesterol 7-desaturase (NVD, DAF36, K14938).
- Reaction R08132: 7-Dehydrocholesterol <=> 14alpha-Hydroxy-5beta-cholest-7-ene-3,6-dione. Catalysed by cytochrome P450 family 307 subfamily A (SPO, SPOK, K14939).
- Reaction R08136: 14alpha-Hydroxy-5beta-cholest-7-ene-3,6-dione <=> 2,22-Dideoxy-3-dehydroecdysone [EC 1.14.-.-]. Catalysed by ecdysteroid 25-hydroxylase (PHM, CYP306A1, K10720).
- 2,22-Dideoxy-3-dehydroecdysone => 3-Dehydro-2-deoxyecdysone. Reaction R08138: 2,22-Dideoxy-3-dehydroecdysone + Oxygen + 2 Reduced adrenal ferredoxin + 2 H+ <=> 3-Dehydro-2-deoxyecdysone + 2 Oxidized adrenal ferredoxin + H2O [EC 1.14.15.44, 1.14.-.-]. Catalysed by 3-dehydro-2,22-dideoxyecdysone 22-hydroxylase (DIB, CYP302A1, K10721).
- Reaction R08139: 3-Dehydro-2-deoxyecdysone <=> 3-Dehydroecdysone [EC 1.14.-.-]. Catalysed by ecdysteroid 2-hydroxylase (SAD, CYP315A1, K10722).
- Reaction R08137: 14alpha-Hydroxy-5beta-cholest-7-ene-3,6-dione <=> 2,22,25-Trideoxyecdysone.
- Cholesterol => 7-Dehydrocholesterol. Reaction R11008: Cholesterol + Oxygen + NADPH + H+ <=> 7-Dehydrocholesterol + NADP+ + 2 H2O [EC 1.14.19.21]. Catalysed by cholesterol 7-desaturase (NVD, DAF36, K14938).

This pathway is Insect hormone biosynthesis.
KEGG reference pathway map00981
Class: Metabolism > Metabolism of terpenoids and polyketides

[Modules]
- Molting hormone biosynthesis, insects, 2,22,25-trideoxyecdysone => ecdysone => 20-hydroxyecdysone (M01013)
- Juvenile hormone biosynthesis, insects, farnesyl-PP => juvenile hormone III (M01047)

[Related pathways]
- Terpenoid backbone biosynthesis (map00900)

[Cross-references]
- GO: 0006718 0006697

[References]
- Belles X et al. The mevalonate pathway and the synthesis of juvenile hormone in insects. Annu Rev Entomol 50:181-99 (2005) doi:10.1146/annurev.ento.50.071803.130356
- Gilbert LI. Halloween genes encode P450 enzymes that mediate steroid hormone biosynthesis in Drosophila melanogaster. Mol Cell Endocrinol 215:1-10 (2004) doi:10.1016/j.mce.2003.11.003
- Warren JT et al. Phantom encodes the 25-hydroxylase of Drosophila melanogaster and Bombyx mori: a P450 enzyme critical in ecdysone biosynthesis. Insect Biochem Mol Biol 34:991-1010 (2004) doi:10.1016/j.ibmb.2004.06.009
- Omura T et al. [Molecular Biology of P450] (In Japanese) Kodansya (2003)
- PubMed ids linked to this entry: 15026169, 15350618, 15355237
